# 2-C-methyl-D-erythritol 2,4-cyclodiphosphate synthase (gene ISPF, UniProt Q2GER2, HMDBP12241); also called MECDP-synthase, MECPP-synthase, MECPS

Organism: Ehrlichia sennetsu str. Miyayama
EC: 4.6.1.12
Specific function: Involved in the biosynthesis of isopentenyl diphosphate (IPP) and dimethylallyl diphosphate (DMAPP), two major building blocks of isoprenoid compounds. Catalyzes the conversion of 4-diphosphocytidyl-2-C-methyl-D-erythritol 2-phosphate (CDP-ME2P) to 2-C-methyl-D-erythritol 2,4-cyclodiphosphate (ME-CPP) with a corresponding release of cytidine 5-monophosphate (CMP).
Domains: YgbB (PF02542)

## Pathways
Biosynthesis of secondary metabolites (map01110); isopentenyl diphosphate biosynthesis via DXP pathway; Terpenoid backbone biosynthesis (map00900)

## Associated metabolites
2-C-Methyl-D-erythritol

## Gene Ontology
Biological process: terpenoid biosynthetic process; isopentenyl diphosphate biosynthetic process, methylerythritol 4-phosphate pathway
Molecular function: metal ion binding; 2-C-methyl-D-erythritol 2,4-cyclodiphosphate synthase activity

## References
PMID 16482227